C.p.482 (cpd35071) in ModelSEED biochemistry

formula C45H66O, charge 0, mass 623.016; SMILES CC(C)=CCC/C(C)=C/C=C/C(C)=C/C=C/C(C)=C/C=C/C=C(C)/C=C/C=C(C)/C=C/C=C(\C)CC[C@H](CC=C(C)C)C(C)(C)O; InChIKey DBNMXBPBTSCRMV-DHRLHYKWSA-N

Synonyms: (3R,6E,8E,10E,12E,14E,16E,18E,20E,22E,24E,26E)-2,6,10,14,19,23,27,31-octamethyl-3-(3-methylbut-2-en-1-yl)dotriaconta-6,8,10,12,14,16,18,20,22,24,26,28,30-tridecaen-2-ol; dihydroisopentenyldehydrorhodopin

MetaCyc CPD-18005; ChEBI 87163

Formed in:
- H2O + DMAPP + Lycopene => PPi + C.p.482 (rxn44551, EC 2.5.1.cc)
Consumed in:
- Acceptor + C.p.482 <=> Donor-H2 + 2-(3-methylbut-2-enyl)-3,4-didehydro-1,2-dihydro-psi,psi-caroten-1-ol (rxn48162)
- Sulfur-Acceptors + C.p.482 <=> 2 H+ + Donor-H2 + 2-(3-methylbut-2-enyl)-3,4-didehydro-1,2-dihydro-psi,psi-caroten-1-ol (rxn52379)